Target: VAMP8
Organism: Homo sapiens
Identifier: Q9BV40
Protein name: Vesicle-associated membrane protein 8

Regulation collected from pathway and interaction resources:
MARCHF9 (E3 ubiquitin-protein ligase MARCHF9) inhibits VAMP8 [SIGNOR; PMID 19457934]
AR (Androgen receptor) regulates transcription of VAMP8 [HTRIdb; PMID 20610535]
Binding partners, no direction known: NAPA [BioGRID, HINT, HPRD; PMID 9614193, 33961781, 35271311]; SNAP29 [HINT, IntAct, KEGG; PMID 23217709, 25419848, 25686604, 32817423, 33947832, 33961781, 35271311]; STX17 [HINT, IntAct; PMID 23217709, 25419848, 25686604, 32817423, 33422265]; STX7 [HINT, HPRD, IntAct; PMID 19557002, 33422265, 33961781, 35271311, 11278762]; VAMP2 [HINT, HPRD; PMID 10336434, 12130530]

Intercellular roles and location: intracellular, plasma membrane, transmembrane, transmembrane predicted